A KEGG ortholog group

Reactions catalysed
- Protein C-terminal S-farnesyl-L-cysteine + Methanol <=> Protein C-terminal S-farnesyl-L-cysteine methyl ester + H2O (R09846)

Pathways
- Terpenoid backbone biosynthesis (map00900)
- Metabolic pathways (map01100)
- Biosynthesis of secondary metabolites (map01110)
- Microbial metabolism in diverse environments (map01120)

The ortholog described above: prenylcysteine alpha-carboxyl methylesterase
KEGG ortholog K15889
Symbol: PCME
EC: 3.1.1.-

Genes in model organisms
- Arabidopsis thaliana (thale cress): ICME-LIKE1, ICME-LIKE2, PCME
- Oryza sativa japonica (Japanese rice): IMCEL2, IMCE, IMCEL1

Cross-references
- GO: 0010296

References
- Deem AK et al. Prenylcysteine methylesterase in Arabidopsis thaliana. Gene 380:159-66 (2006) doi:10.1016/j.gene.2006.05.023
